MNXR196833: reaction in the MetaNetX namespace

Reaction: 4 D-glucose (MNXM1364061) = cellotetraose (MNXM1371943) + 3 H2O (WATER)
Mass and charge balanced.
Compounds:
- D-glucose (MNXM1364061; chebi:4167), C6H12O6, charge 0, SMILES OC[C@H]1OC(O)[C@H](O)[C@@H](O)[C@@H]1O
- cellotetraose (MNXM1371943; metacycM:CPD-13205), C24H42O21, charge 0, SMILES O=C[C@H](O)[C@@H](O)[C@H](O[C@@H]1O[C@H](CO)[C@@H](O[C@@H]2O[C@H](CO)[C@@H](O[C@@H]3O[C@H](CO)[C@@H](O)[C@H](O)[C@H]3O)[C@H](O)[C@H]2O)[C@H](O)[C@H]1O)[C@H](O)CO
- H2O (WATER; mnx:WATER), H2O, charge 0, SMILES [H]O[H]

The same reaction in each source database:
- MetaCyc RXN-14888: cellotetraose + 3 H2O => 4 D-glucopyranose
